# ABI4 regulon

Organism: Arabidopsis thaliana
Source: ATRM (Arabidopsis Transcriptional Regulatory Map)

Activated targets (8):
- CRC (AT1G69180), Plant-specific transcription factor YABBY family protein: PMID 11115891
- TAG1 (AT2G19450), membrane bound O-acyl transferase (MBOAT) family protein: PMID 21515696
- ABI5 (AT2G36270), Basic-leucine zipper (bZIP) transcription factor family protein: PMID 10760247, 19392689, 11115891, 18441225
- ABI4 (AT2G40220), Integrase-type DNA-binding superfamily protein: PMID 10760247, 19392689, 11115891, 18441225
- ABI3 (AT3G24650), AP2/B3-like transcriptional factor family protein: PMID 11115891
- AT2S3 (AT4G27160), seed storage albumin 3: PMID 11115891
- SBE2.2 (AT5G03650), starch branching enzyme 2.2: PMID 19392689
- SDH2-3 (AT5G65165), succinate dehydrogenase 2-3: PMID 19261733

Regulator gene: AT2G40220, Integrase-type DNA-binding superfamily protein
